Curated chemical-gene interactions, Comparative Toxicogenomics Database
Organism: Sus scrofa

Interactions in context:
- the compound inhibits the reaction [Hydrogen Peroxide results in decreased activity of ALDH7A1 protein] (PMID 21296058)

Compound: Mercaptoethanol (MeSH D008623)
